# guanidine:carbon-dioxide ligase (ADP-forming)
KEGG reaction R13626

Equation:
ATP + Guanidine + HCO3- <=> ADP + Orthophosphate + Carboxyguanidine

Pathways:
Atrazine degradation (map00791)
Microbial metabolism in diverse environments (map01120)

Enzymes:
guanidine carboxylase (EC 6.3.4.26)

Orthologs:
urea/guanidine carboxylase (uca, K01941)
